Oxidative Phosphorylation in an organism that the file does not name
Subsystem of OptFlux repository model iCyj826, a genome-scale metabolic model of an organism that the file does not name. It holds 12 reactions and 31 genes.
The model file names no subsystems; reactions are grouped by the subsystem or pathway that their identifiers have in BiGG, VMH, KEGG or MetaCyc, so a group may be only a fragment of its pathway.

reaction | equation | compartment | EC | gene rule | PMID
THD2: NAD(P) transhydrogenase | NADH [cytosol] + NADP [cytosol] + 2 H+ [periplasm] → NAD [cytosol] + 2 H+ [cytosol] + NADPH [cytosol] | several | 1.6.1.1 | Cyan7822_2061 and Cyan7822_2063 | -
NDH2_syn: NADH dehydrogenase 2 (plastoquinone-8) (tilacoide) | NADH [cytosol] + H+ [cytosol] + Plastoquinone A [thylakoid Lumen] → NAD [cytosol] + Plastoquinol-9 [thylakoid Lumen] | several | 1.6.99.3 | Cyan7822_5870 or Cyan7822_2178 or Cyan7822_0200 or Cyan7822_1741 or Cyan7822_1479 | -
SUCDu_syn: succinate dehydrogenase (tilacoild) | Succinate [cytosol] + Plastoquinone A [thylakoid Lumen] → Fumarate [cytosol] + Plastoquinol-9 [thylakoid Lumen] | several | 1.3.99.1 | (Cyan7822_1551) and (Cyan7822_3071) | -
NDH1_1u: NAD(P)H dehydrogenase (plastoquinone-8 & 3 protons) (tilacoide) | 4 H+ [cytosol] + NADPH [cytosol] + Plastoquinone A [thylakoid Lumen] → NADP [cytosol] + 3 H+ [thylakoid Lumen] + Plastoquinol-9 [thylakoid Lumen] | several | 1.6.5.2 | (Cyan7822_2521) and (Cyan7822_2522 or Cyan7822_5013) and (Cyan7822_2833 or Cyan7822_3508) and (Cyan7822_3581) and (Cyan7822_5014) and (Cyan7822_5015) | -
NDH1_2u: NAD(P)H dehydrogenase (plastoquinone-8 & 3 protons) (tilacoide) | NADH [cytosol] + 4 H+ [cytosol] + Plastoquinone A [thylakoid Lumen] → NAD [cytosol] + 3 H+ [thylakoid Lumen] + Plastoquinol-9 [thylakoid Lumen] | several | 1.6.5.2 | (Cyan7822_2521) and (Cyan7822_2522 or Cyan7822_5013) and (Cyan7822_2833 or Cyan7822_3508) and (Cyan7822_3581) and (Cyan7822_5014) and (Cyan7822_5015) | -
CYO1bpp_syn: cytochrome c oxidase, synechocystis (2 protons) | 4 H+ [cytosol] + 2 Ferrocytochrome c6 [periplasm] + 0.5 O2 [periplasm] → 2 H+ [periplasm] + 2 Ferricytochrome c6 [periplasm] + H2O [periplasm] | several | 1.9.3.1 | Cyan7822_4711 and Cyan7822_4712 and Cyan7822_4713 and Cyan7822_2810 | -
CBFC2pp: cytochrome b6/f complex periplasm | 2 H+ [cytosol] + 2 Ferricytochrome c6 [periplasm] + Plastoquinol-9 [periplasm] → 4 H+ [periplasm] + 2 Ferrocytochrome c6 [periplasm] + Plastoquinone A [periplasm] | several | 1.10.9.1 | Cyan7822_0237 and Cyan7822_5195 and Cyan7822_0236 and Cyan7822_5196 and (Cyan7822_4125 or Cyan7822_2810)and Cyan7822_4744 and Cyan7822_0195 | -
NDH1_1p: NAD(P)H dehydrogenase (plastoquinone-8 & 3 protons) (periplasm) | 4 H+ [cytosol] + NADPH [cytosol] + Plastoquinone A [periplasm] → NADP [cytosol] + 3 H+ [periplasm] + Plastoquinol-9 [periplasm] | several | 1.6.5.2 | (Cyan7822_2521) and (Cyan7822_2522 or Cyan7822_5013) and (Cyan7822_2833 or Cyan7822_3508) and (Cyan7822_3581) and (Cyan7822_5014) and (Cyan7822_5015) | -
CYTBDpp: cytochrome oxidase bd (plastocianine-8: 2 protons) (periplasm) | 0.5 O2 + Plastoquinol-9 → H2O + Plastoquinone A | periplasm | - | Cyan7822_1641 and Cyan7822_1642 | -
NDH1_2p: NAD(P)H dehydrogenase (plastoquinone-8 & 3 protons) (periplasm) | NADH [cytosol] + 4 H+ [cytosol] + Plastoquinone A [periplasm] → NAD [cytosol] + 3 H+ [periplasm] + Plastoquinol-9 [periplasm] | several | 1.6.5.2 | (Cyan7822_2521) and (Cyan7822_2522 or Cyan7822_5013) and (Cyan7822_2833 or Cyan7822_3508) and (Cyan7822_3581) and (Cyan7822_5014) and (Cyan7822_5015) | -
CBFCpp: cytochrome b6/f complex periplasm | 2 H+ [cytosol] + 2 Oxidized plastocyanin [periplasm] + Plastoquinol-9 [periplasm] → 4 H+ [periplasm] + 2 Reduced plastocyanin [periplasm] + Plastoquinone A [periplasm] | several | 1.10.9.1 | Cyan7822_0237 and Cyan7822_5195 and Cyan7822_0236 and Cyan7822_5196 and Cyan7822_1140 and Cyan7822_4744 and Cyan7822_0195 | -
CYO1b2pp_syn: cytochrome c oxidase, synechocystis (2 protons periplasm) | 4 H+ [cytosol] + 0.5 O2 [periplasm] + 2 Reduced plastocyanin [periplasm] → 2 H+ [periplasm] + H2O [periplasm] + 2 Oxidized plastocyanin [periplasm] | several | 1.9.3.1 | (Cyan7822_4711 and Cyan7822_4712 and Cyan7822_4713) and (Cyan7822_1140) | -

Genes: Cyan7822_2061, Cyan7822_2063, Cyan7822_4711, Cyan7822_4712, Cyan7822_4713, Cyan7822_2810, Cyan7822_1140, Cyan7822_5870, Cyan7822_2178, Cyan7822_0200, Cyan7822_1741, Cyan7822_1479, Cyan7822_1551, Cyan7822_3071, Cyan7822_2521, Cyan7822_2522, Cyan7822_5013, Cyan7822_2833, Cyan7822_3508, Cyan7822_3581, Cyan7822_5014, Cyan7822_5015, Cyan7822_1641, Cyan7822_1642, Cyan7822_0237, Cyan7822_5195, Cyan7822_0236, Cyan7822_5196, Cyan7822_4125, Cyan7822_4744, Cyan7822_0195